One subsystem of iBWG_1329, a genome-scale metabolic model of Escherichia coli BW2952: 24 reactions and 30 genes.

reaction | equation | compartment | EC | gene rule | PMID
Aconitate isomerase (spontaneous) | Trans-Aconitate <=> Cis-Aconitate | cytosol | 5.3.3.7 | none (spontaneous) | -
Trans-aconitate methyltransferase | Trans-Aconitate + S-Adenosyl-L-methionine => E-3-carboxy-2-pentenedioate 6-methyl ester + S-Adenosyl-L-homocysteine | cytosol | 2.1.1.144 | BWG_RS07420 | -
Apolipoprotein N-acyltransferase (phosphatidylethanolamine, periplasm) | Applipoprotein + Phosphatidylethanolamine (dihexadecanoyl, n-C16:0) => 2-Acyl-sn-glycero-3-phosphoethanolamine (n-C16:0) + Lipoprotein | periplasm | - | BWG_RS02940 and BWG_RS08235 | -
Apolipoprotein N-acyltransferase (phosphatidylglycerol, periplasm) | Applipoprotein + Phosphatidylglycerol (dihexadecanoyl, n-C16:0) => 2-Acyl-sn-glycero-3-phosphoglycerol (n-C16:0) + Lipoprotein | periplasm | - | BWG_RS02940 and BWG_RS08235 | -
Carbamate kinase | ATP + CO2 + Ammonium <=> ADP + Carbamoyl phosphate + 2 H+ | cytosol | 2.7.2.2 | BWG_RS02205 or BWG_RS14400 | -
Catalase | 2 Hydrogen peroxide => 2 H2O + O2 | cytosol | 1.11.1.21, 1.11.1.6 | BWG_RS08520 or BWG_RS19945 | - Closed in the default model.
Cyanide sulfurtransferase | Hydrogen cyanide + Thiosulfate => H+ + Sulfite + Thiocyanate | cytosol | 2.8.1.1 | BWG_RS17205 | -
DsbC:glutathione thiotransferase | Protein disulfide isomerase II (oxidized) + 2 Reduced glutathione => Protein disulfide isomerase II (reduced) + Oxidized glutathione | periplasm | - | BWG_RS14500 | -
DsbD reductase | Fused thiol:disulfide interchange protein (oxidized) + Reduced thioredoxin => Fused thiol:disulfide interchange protein (reduced) + Oxidized thioredoxin | cytosol | - | (BWG_RS21320 and BWG_RS12925) or (BWG_RS21320 and BWG_RS19110) | -
DsbA protein reoxidation reaction (aerobic) | Periplasmic protein disulfide isomerase I (reduced) [periplasm] + Ubiquinone-8 [cytosol] => Periplasmic protein disulfide isomerase I (oxidized) [periplasm] + Ubiquinol-8 [cytosol] | several | - | BWG_RS19505 and BWG_RS05605 | -
DsbA protein reoxidation reaction (anaerobic) | Periplasmic protein disulfide isomerase I (reduced) [periplasm] + Menaquinone 8 [cytosol] => Periplasmic protein disulfide isomerase I (oxidized) [periplasm] + Menaquinol 8 [cytosol] | several | - | BWG_RS19505 and BWG_RS05605 | -
DsbG:glutathione thiotransferase | Periplasmic disulfide isomerase/thiol-disulphide oxidase (oxidized) + 2 Reduced glutathione => Periplasmic disulfide isomerase/thiol-disulphide oxidase (reduced) + Oxidized glutathione | periplasm | - | BWG_RS02675 | -
Flavodoxin reductase (NADPH) | 2 Flavodoxin semi oxidized + NADPH => 2 Flavodoxin reduced + H+ + NADP+ | cytosol | - | (BWG_RS03065 and BWG_RS19850) or (BWG_RS14510 and BWG_RS19850) | -
Glutaredoxin reductase | Glutaredoxin (oxidized) + 2 Reduced glutathione => Glutaredoxin (reduced) + Oxidized glutathione | cytosol | 1.8.4.2 | BWG_RS05085 or BWG_RS18215 or BWG_RS08115 or BWG_RS03940 | -
Glutathione peridoxase | 2 Reduced glutathione + Hydrogen peroxide => Oxidized glutathione + 2 H2O | cytosol | 1.11.1.9 | BWG_RS08410 | -
HCO3 equilibration reaction | CO2 + H2O <=> H+ + Bicarbonate | cytosol | 4.2.1.1 | BWG_RS00640 | -
Oxamate transcarbamoylase | Oxalureate + Phosphate => Carbamoyl phosphate + Oxamate | cytosol | 2.1.3.5 | - | -
Phosphonate hydrogenase (periplasm) | H2O + Phosphonate => Hydrogen + Phosphate | periplasm | - | BWG_RS01515 | -
Selenophosphate synthase | ATP + H2O + Selenide => AMP + Phosphate + Selenophosphate | cytosol | 2.7.9.3 | BWG_RS08685 | -
Superoxide dismutase | 2 H+ + 2 Superoxide anion => Hydrogen peroxide + O2 | cytosol | 1.15.1.1 | BWG_RS19770 or BWG_RS08125 | - Closed in the default model.
Superoxide dismutase | 2 H+ + 2 Superoxide anion => Hydrogen peroxide + O2 | periplasm | 1.15.1.1 | BWG_RS08075 | - Closed in the default model.
Hydrogen peroxide reductase (thioredoxin) | Hydrogen peroxide + Reduced thioredoxin => 2 H2O + Oxidized thioredoxin | cytosol | 1.11.1.15, 1.11.1.16 | (BWG_RS12380 and BWG_RS19110) or (BWG_RS12380 and BWG_RS12925) or BWG_RS08410 | -
Uricase | 2 H2O + O2 + Urate => Allantoin + CO2 + Hydrogen peroxide | cytosol | 1.7.3.3 | - | -
Flavodoxin reductase (NADPH) | Flavodoxin (oxidized) - obsolete + H+ + NADPH => Flavodoxin (reduced) - obsolete + NADP+ | cytosol | 1.19.1.1 | (BWG_RS03065 and BWG_RS19850) or (BWG_RS14510 and BWG_RS19850) | -

Genes: BWG_RS07420, BWG_RS02940, BWG_RS08235, BWG_RS02205, BWG_RS14400, BWG_RS08520, BWG_RS19945, BWG_RS17205, BWG_RS14500, BWG_RS21320, BWG_RS12925, BWG_RS19110, BWG_RS19505, BWG_RS05605, BWG_RS02675, BWG_RS03065, BWG_RS19850, BWG_RS14510, BWG_RS05085, BWG_RS18215, BWG_RS08115, BWG_RS03940, BWG_RS08410, BWG_RS00640, BWG_RS01515, BWG_RS08685, BWG_RS19770, BWG_RS08125, BWG_RS08075, BWG_RS12380

Subsystem: Unassigned